MNXR197697: GDP-L-fucose synthase

Reaction: GDP-beta-L-fucose (MNXM1364176) + H(+) (MNXM1) + NADP(+) (MNXM5) = GDP-4-dehydro-beta-L-fucose (MNXM731066) + NADPH (MNXM738702)
Mass and charge balanced.
Compounds:
- GDP-beta-L-fucose (MNXM1364176; chebi:57273), C16H23N5O15P2, charge -2, SMILES C[C@@H]1O[C@H](OP(=O)([O-])OP(=O)([O-])OC[C@H]2O[C@@H](N3C=NC4=C3N=C(N)NC4=O)[C@H](O)[C@@H]2O)[C@@H](O)[C@H](O)[C@@H]1O
- H(+) (MNXM1; mnx:PROTON), H, charge 1, SMILES [H+]
- NADP(+) (MNXM5; chebi:58349), C21H25N7O17P3, charge -3, SMILES NC(=O)C1=CC=C[N+]([C@@H]2O[C@H](COP(=O)([O-])OP(=O)([O-])OC[C@H]3O[C@@H](N4C=NC5=C4N=CN=C5N)[C@H](OP(=O)([O-])[O-])[C@@H]3O)[C@@H](O)[C@H]2O)=C1
- GDP-4-dehydro-beta-L-fucose (MNXM731066; chebi:86476), C16H23N5O15P2, charge 0, SMILES C[C@@H]1O[C@H](OP(=O)(O)OP(=O)(O)OC[C@H]2O[C@@H](N3C=NC4=C3N=C(N)NC4=O)[C@H](O)[C@@H]2O)[C@@H](O)[C@H](O)C1=O
- NADPH (MNXM738702; chebi:57783), C21H26N7O17P3, charge -4, SMILES NC(=O)C1=CN([C@@H]2O[C@H](COP(=O)([O-])OP(=O)([O-])OC[C@H]3O[C@@H](N4C=NC5=C4N=CN=C5N)[C@H](OP(=O)([O-])[O-])[C@@H]3O)[C@@H](O)[C@H]2O)C=CC1
EC numbers: 1.1.1.271 (GDP-L-fucose synthase)

The same reaction in each source database:
- KEGG R07060: GDP-4-keto-6-L-deoxygalactose + NADPH + H+ <=> GDP-L-fucose + NADP+
- MetaCyc FCLREDUCT-RXN: GDP-beta-L-fucose + NADP+ <= GDP-4-dehydro-6-deoxy-beta-L-galactose + NADPH + H+
- ModelSEED rxn42866: NADP + GDP-beta-L-fucose = NADPH + H+ + GDP-4-keto-6-L-deoxygalactose
